Prune/Nm23-H1 complex

Organism: Homo sapiens

Subunits:
Nucleoside diphosphate kinase A (NME1, UniProt P15531), EC 2.7.4.6. Major role in the synthesis of nucleoside triphosphates other than ATP. Possesses nucleoside-diphosphate kinase, serine/threonine-specific protein kinase, geranyl and farnesyl pyrophosphate kinase, histidine protein kinase and 3'-5' exonuclease activities. Involved in cell proliferation, differentiation and development, signal transduction, G protein-coupled receptor endocytosis, and gene expression. Required for neural development including neural patterning and cell fate determination.
Protein prune homolog (PRUNE, UniProt Q86TP1), EC 3.6.1.1. Phosphodiesterase (PDE) that has higher activity toward cAMP than cGMP, as substrate. Plays a role in cell proliferation, is able to induce cell motility and acts as a negative regulator of NME1.